MIR380 (Homo sapiens): relations recorded in Comparative Toxicogenomics Database

MIR380 is affected by 17beta-estradiol [PMID 22113133]; benzo[a]pyrene [PMID 27901495]; methylisothiazolinone [PMID 31629900].